beta-L-Arabinofuranosyl-(1->2)-beta-L-arabinofuranose (cpd31195) in ModelSEED biochemistry

formula C10H18O9, charge 0, mass 282.0951; SMILES OC[C@@H]1O[C@H](O[C@@H]2[C@@H](O)[C@H](CO)O[C@@H]2O)[C@H](O)[C@H]1O; InChIKey YKHKYDDELRYDNQ-WGLSOIFHSA-N

Synonyms: 2-O-beta-L-arabinofuranosyl-beta-L-arabinofuranose; Araf-beta-(1->2)-Araf disaccharide; beta-L-Araf-(1->2)-beta-L-Araf; beta-L-arabinose disaccharide

KEGG C20568; MetaCyc CPD-15094; ChEBI 73180

Formed in:
- H2O + 4-O-(beta-L-Arabinofuranosyl-(1->2)-beta-L-arabinofuranosyl-(1->2)-beta-L-arabinofuranosyl)-(2S,4S)-4-hydroxyproline <=> beta-L-Arabinofuranosyl-(1->2)-beta-L-arabinofuranose + 4-O-(beta-L-Arabinofuranosyl)-(2S,4S)-4-hydroxyproline (rxn40337, EC 3.2.1.187)
Consumed in:
- H2O + beta-L-Arabinofuranosyl-(1->2)-beta-L-arabinofuranose <=> 2 beta-L-Arabinose (rxn40171, EC 3.2.1.185)